Reaction: an [ArsD arsenite metallochaperone] [side 1] + H(+) [side 1] + ADP [side 1] + arsenous acid [side 2] + phosphate [side 1] = an arsenite-[ArsD arsenite metallochaperone] complex [side 1] + ATP [side 1] + 4 H2O [side 1]
Mass and charge balanced. Transport between compartments.
Compounds:
- an [ArsD arsenite metallochaperone] (MNXM1133999; metacycM:ArsD), C9H15N3O6S3*6, charge 0, SMILES [*]N[C@@H](CS)C(=O)O[*].[*]N[C@@H](CS)C(=O)O[*].[*]N[C@@H](CS)C(=O)O[*]
- H(+) (MNXM1; mnx:PROTON), H, charge 1, SMILES [H+]
- ADP (MNXM40333; chebi:456216), C10H12N5O10P2, charge -3, SMILES NC1=NC=NC2=C1N=CN2[C@@H]1O[C@H](COP(=O)([O-])OP(=O)([O-])[O-])[C@@H](O)[C@H]1O
- arsenous acid (MNXM739275; chebi:49900), H3AsO3, charge 0, SMILES [H]O[As](O[H])O[H]
- phosphate (MNXM9; chebi:43474), HO4P, charge -2, SMILES [H]OP(=O)([O-])[O-]
- an arsenite-[ArsD arsenite metallochaperone] complex (MNXM1134000; metacycM:Arsenite-ArsD), C9H12AsN3O6S3*6, charge 0, SMILES [*]N[C@@H](CS[As](SC[C@H](N[*])C(=O)O[*])SC[C@H](N[*])C(=O)O[*])C(=O)O[*]
- ATP (MNXM3; chebi:30616), C10H12N5O13P3, charge -4, SMILES NC1=NC=NC2=C1N=CN2[C@@H]1O[C@H](COP(=O)([O-])OP(=O)([O-])OP(=O)([O-])[O-])[C@@H](O)[C@H]1O
- H2O (WATER; mnx:WATER), H2O, charge 0, SMILES [H]O[H]

The same reaction in each source database:
- MetaCyc: ATP [inside] + an arsenite-[ArsD arsenite metallochaperone] complex [inside] + 4 H2O [inside] => ADP [inside] + phosphate [inside] + arsenous acid [outside] + an [ArsD arsenite metallochaperone] [inside] + H+ [inside]

Names: arsenite-transporting ATPase
EC numbers: 7.3.2.7 (arsenite-transporting ATPase)
Source identifiers: MetaCyc RXN-22366
MetaNetX MNXR193855
